EC 3.1.1.72: acetylxylan esterase

Class: Hydrolases (EC 3.-.-.-) > Acting on ester bonds (EC 3.1.-.-) > Carboxylic ester hydrolases (EC 3.1.1.-)
Reaction catalysed:
- Deacetylation of xylans and xylo-oligosaccharides
Comments:
- catalyzes the hydrolysis of acetyl groups from polymeric xylan, acetylated xylose, acetylated glucose, alpha-napthyl acetate, p-nitrophenyl acetate but not from triacetylglycerol.
- Does not act on acetylated mannan or pectin.
Pathways recorded on its proteins:
- Glycan degradation; xylan degradation (23)
- Glycan metabolism; cellulose degradation (1)

Swiss-Prot proteins (28 in 26 organisms):
- Acetivibrio thermocellus (strain ATCC 27405 / DSM 1237 / JCM 9322 / NBRC 103400 / NCIMB 10682 / NRRL B-4536 / VPI 7372) (Clostridium thermocellum): celE (P10477)
- Aspergillus awamori (Black koji mold): axeA (Q92194)
- Aspergillus clavatus (strain ATCC 1007 / CBS 513.65 / DSM 816 / NCTC 3887 / NRRL 1 / QM 1276 / 107): axeA (A1CSZ8)
- Aspergillus ficuum: axeA (Q96W96)
- Aspergillus fischeri (strain ATCC 1020 / DSM 3700 / CBS 544.65 / FGSC A1164 / JCM 1740 / NRRL 181 / WB 181) (Neosartorya fischeri): axeA (A1DBP9)
- Aspergillus flavus: axeA (A9JPE6)
- Aspergillus flavus (strain ATCC 200026 / FGSC A1120 / IAM 13836 / NRRL 3357 / JCM 12722 / SRRC 167): axeA (B8NBI2)
- Aspergillus fumigatus (strain ATCC MYA-4609 / CBS 101355 / FGSC A1100 / Af293) (Neosartorya fumigata): axeA (Q4WBW4)
- Aspergillus nidulans (strain FGSC A4 / ATCC 38163 / CBS 112.46 / NRRL 194 / M139) (Emericella nidulans): axeA (Q5B037)
- Aspergillus niger (strain ATCC MYA-4892 / CBS 513.88 / FGSC A1513): axeA (A2QZI3)
- Aspergillus oryzae (strain ATCC 42149 / RIB 40) (Yellow koji mold): axeA (Q75P26)
- Aspergillus terreus (strain NIH 2624 / FGSC A1156): axeA (Q0C8Z1)
- Bacillus subtilis (strain 168): cah (P94388)
- Cellvibrio japonicus (Pseudomonas fluorescens subsp. cellulosa): xyn11A (Q59674)
- Cellvibrio japonicus (strain Ueda107) (Pseudomonas fluorescens subsp. cellulosa): axe2C (B3PIB0), ce2C (B3PDE5)
- Coprinopsis cinerea (strain Okayama-7 / 130 / ATCC MYA-4618 / FGSC 9003) (Inky cap fungus) (Hormographiella aspergillata): CC1G_12850 (A8PB24)
- Geobacillus stearothermophilus (Bacillus stearothermophilus): axe2 (Q09LX1)
- Helicobacter pylori (strain ATCC 700392 / 26695) (Campylobacter pylori): pgdA (O25080)
- Helicobacter pylori (strain DSM 105292 / G27): pgdA (B5ZA76)
- Neocallimastix patriciarum (Rumen fungus): xynS20E (B8YG19)
- Ruminococcus flavefaciens: cesA (Q9RLB8)
- Sodiomyces alcalophilus (Acremonium alcalophilum): lipA (P0CT91)
- Talaromyces purpureogenus (Soft rot fungus) (Penicillium purpureogenum): axeA (Q8NJP6), axe-2 (O59893)
- Thermotoga maritima (strain ATCC 43589 / DSM 3109 / JCM 10099 / NBRC 100826 / MSB8): axeA (Q9WXT2)
- Trichoderma reesei (Filamentous fungus) (Hypocrea jecorina): axe1 (Q99034)
- Xylanibacter ruminicola (strain ATCC 19189 / DSM 19721 / CIP 105475 / JCM 8958 / 23) (Prevotella ruminicola): axeA1 (D5EV35)
